L-arginine biosynthesis in Yersinia pseudotuberculosis serotype O:1b (strain IP 31758)

Class: Amino-acid biosynthesis

Regulator: Arginine repressor, gene argR (YpsIP31758_3617), UniProt A7FMU3
  Location: Cytoplasm
  Function: Regulates arginine biosynthesis genes.

Sub-pathway: L-ornithine from N(2)-acetyl-L-ornithine (linear)
Step 1 of 1: Acetylornithine deacetylase, gene argE (YpsIP31758_0126), UniProt A7FCZ8, EC 3.5.1.16
  N(2)-acetyl-L-ornithine + H2O = L-ornithine + acetate [RHEA:15941]
  Cofactors: Zn(2+), Co(2+), glutathione
  Location: Cytoplasm
  Evidence for the pathway: by sequence model

Sub-pathway: L-arginine from L-ornithine and carbamoyl phosphate
Step 1 of 3: Ornithine carbamoyltransferase, gene argI (YpsIP31758_3549), UniProt A7FMM5, EC 2.1.3.3
  carbamoyl phosphate + L-ornithine = L-citrulline + phosphate + H(+) [RHEA:19513]
  Location: Cytoplasm
  Function: Reversibly catalyzes the transfer of the carbamoyl group from carbamoyl phosphate (CP) to the N(epsilon) atom of ornithine (ORN) to produce L-citrulline.
  Evidence for the pathway: by sequence model
Step 2 of 3: Argininosuccinate synthase, gene argG (YpsIP31758_2408), UniProt A7FJE9, EC 6.3.4.5
  L-citrulline + L-aspartate + ATP = 2-(N(omega)-L-arginino)succinate + AMP + diphosphate + H(+) [RHEA:10932]
  Location: Cytoplasm
  Evidence for the pathway: by sequence model
Step 3 of 3: Argininosuccinate lyase, gene argH (YpsIP31758_0129), UniProt A7FD01, EC 4.3.2.1
  2-(N(omega)-L-arginino)succinate = fumarate + L-arginine [RHEA:24020]
  Location: Cytoplasm
  Evidence for the pathway: by sequence model

Sub-pathway: N(2)-acetyl-L-ornithine from L-glutamate
Step 1 of 4: Amino-acid acetyltransferase, gene argA (YpsIP31758_0993), UniProt A7FFE9, EC 2.3.1.1
  L-glutamate + acetyl-CoA = N-acetyl-L-glutamate + CoA + H(+) [RHEA:24292]
  Location: Cytoplasm
  Evidence for the pathway: by sequence model
Step 2 of 4: Acetylglutamate kinase, gene argB (YpsIP31758_0128), UniProt A7FD00, EC 2.7.2.8
  N-acetyl-L-glutamate + ATP = N-acetyl-L-glutamyl 5-phosphate + ADP [RHEA:14629]
  Location: Cytoplasm
  Function: Catalyzes the ATP-dependent phosphorylation of N-acetyl-L-glutamate.
  Evidence for the pathway: by sequence model
